Pathway figure: Toll-Like Receptor 2 (TLR2)/IL-15/NFKB pathway in pSS SGEC
Paper: Understanding the Complexity of Sjögren’s Syndrome: Remarkable Progress in Elucidating NF-κB Mechanisms. Margherita Sisto, et al. J Clin Med. 2020 Sep;9(9):2821. PMC7563658, F4
Candidate Homo sapiens genes, from OCR of the figure and alias matching: TLR2, CHUK, IKBKG, IKBKB, NFKB1, NFKB2, REL, RELA, RELB, IL15

Caption: Schematic representation of the Toll-Like Receptor 2 (TLR2)/IL-15/NF-κB pathway in pSS SGEC. TLR2, in response to pro-inflammatory stimuli, activate the NF-κB pathway; in the nucleus, the active NF-κB promote IL-15 gene transcription; thus, incrementing inflammatory disorders in SGs of pSS patients.
